Kinase: Rock1 (Rho-associated coiled-coil containing protein kinase 1)
Species: Mus musculus
Database: PhosphoSitePlus kinase-substrate dataset
Notation: residue and position, then seven residues on each side, with modifiable residues in lower case

Substrates (13):
- App (amyloid beta precursor protein): S655 LkkkQyTsIHHGVVE in APP_amyloid (in vitro); S655 LkkkQyTsIHHGVVE in APP_amyloid (in vivo, human kinase)
- Aqp2 (aquaporin 2): S269 PQsLPRGskA_____ (in vivo, human kinase)
- Cnn3 (calponin 3, acidic): S293 QGtGTNGsEIsDsDy (in vivo); S296 GTNGsEIsDsDyQAE (in vivo); S293 QGtGTNGsEIsDsDy (in vitro, human kinase); S296 GTNGsEIsDsDyQAE (in vitro, human kinase)
- Diaph3 (diaphanous related formin 3): S1070 KLKDIRQsLsPMSQr (in vivo and in vitro); T1061 FRDRRKRtPKLKDIR (in vivo and in vitro)
- Fhod1 (formin homology 2 domain containing 1): T1174 NRKsLRRtLKSGLGD (in vivo)
- Irs1 (insulin receptor substrate 1): S302 TRRSRtEsITAtsPA (in vivo, rat kinase); S635 yMPMsPKsVsAPQQI (in vivo, rat kinase); S632 NGDyMPMsPKsVsAP (in vivo, rat kinase)
- Krt5 (keratin 5): T160 PTIQRVRtEEREQIK (in vitro)
- Marcks (myristoylated alanine rich protein kinase C substrate): S152 kkKKKRFsFKKsFkL in MARCKS (in vivo and in vitro)
- Msn (moesin): T558 LGRDKYKtLRQIRQG in ERM_C (in vivo, human kinase)
- Pard3 (par-3 family cell polarity regulator): T830 QsMsEKRtkQFsDAs (in vivo)
- Ppp1r12a (protein phosphatase 1, regulatory subunit 12A): T694 ARQSRRstQGVTLTD (in vitro, human kinase); T852 PREKRRstGVSFWtQ (in vitro, human kinase)
- Tiam2 (T cell lymphoma invasion and metastasis 2): T1662 STKRGRGtLLKAQTR (in vitro, human kinase)
- Vim (vimentin): S72 ssAVRLRssVPGVRL in Filament_head (in vivo); S72 ssAVRLRssVPGVRL in Filament_head (in vitro, human kinase)
